Pathway figure: New Avenues of Heme Synthesis Regulation
Paper: New Avenues of Heme Synthesis Regulation. Amy E. Medlock, et al. Int J Mol Sci. 2022 Jul;23(13):7467. PMC9267699, F2
Automatic matches of the figure's words to Homo sapiens gene names (unchecked): HMBS, UROS, UROD, FECH, CPOX, TH, PPOX
Automatic matches of the figure's words to Mus musculus gene names (unchecked): Hmbs, oh, Uros, Urod, Fech, Cpox, Th, Ppox

Caption: Intermediates and enzymes of the heme biosynthetic pathway. Both intermediates and enzymes are shown as well as their cellular localization. OMM is the outer mitochondrial membrane and IMM is the inner mitochondrial membrane.
